Pathway: L-methionine biosynthesis via de novo pathway
Organism: Petrotoga mobilis (strain DSM 10674 / SJ95)

Class: Amino-acid biosynthesis

Sub-pathway: O-acetyl-L-homoserine from L-homoserine
Step 1 of 1: Homoserine O-acetyltransferase, gene metAA (Pmob_0733), UniProt A9BFW1, EC 2.3.1.31
  L-homoserine + acetyl-CoA = O-acetyl-L-homoserine + CoA [RHEA:13701]
  Location: Cytoplasm
  Evidence for the pathway: by sequence model
